Dietary Fats (part 8 of 22)
Rattus norvegicus, Comparative Toxicogenomics Database, MeSH D004041

- Berberine inhibits the reaction [[Streptozocin co-treated with Dietary Fats co-treated with Dietary Carbohydrates] results in increased expression of PPARA protein] (PMID 18338635)
- Bezafibrate inhibits the reaction [Dietary Fats results in decreased expression of PPARA protein] (PMID 26190035)
- Caffeine inhibits the reaction [Dietary Fats results in decreased expression of PPARA mRNA] (PMID 29249184)
- Catechin inhibits the reaction [Dietary Fats results in decreased expression of PPARA mRNA] (PMID 23365609)
- [Chitosan co-treated with Fish Oils] inhibits the reaction [Dietary Fats results in decreased expression of PPARA protein] (PMID 28987369)
- [Chlorpyrifos co-treated with Dietary Fats] results in decreased expression of PPARA mRNA (PMID 33994353)
- [dapagliflozin co-treated with Atorvastatin] inhibits the reaction [[Fructose co-treated with Dietary Fats] results in decreased expression of PPARA protein] (PMID 32259528)
- [Dietary Fats co-treated with Dibutyl Phthalate] results in increased expression of PPARA protein (PMID 33508418)
- [Dietary Fats co-treated with Dietary Sucrose] affects the localization of PPARA protein (PMID 17967931)
- [Dietary Fats co-treated with Dietary Sucrose] results in increased expression of PPARA mRNA (PMID 17967931)
- [Dietary Fats co-treated with Ethanol] results in increased expression of PPARA mRNA (PMID 24275070)
- [Dietary Fats co-treated with Streptozocin] results in decreased expression of PPARA mRNA (PMID 29614383)
- [Dietary Fats co-treated with Streptozocin] results in decreased expression of PPARA protein (PMID 29614383)
- Dietary Fats inhibits the reaction [bisphenol A results in increased expression of PPARA mRNA] (PMID 25112833)
- [Diethylhexyl Phthalate co-treated with Dietary Fats] results in increased expression of PPARA mRNA (PMID 33166671)
- Fenofibrate inhibits the reaction [[Streptozocin co-treated with Dietary Fats co-treated with Dietary Carbohydrates] results in increased expression of PPARA protein] (PMID 18338635)
- [Fructose co-treated with Dietary Fats] results in decreased expression of PPARA protein (PMID 32259528)
- Phenobarbital inhibits the reaction [Dietary Fats results in increased expression of PPARA mRNA] (PMID 36657701)
- [pirinixic acid binds to and results in increased activity of PPARA protein] inhibits the reaction [Dietary Fats results in increased abundance of Diglycerides] (PMID 19403437)
- [pirinixic acid binds to and results in increased activity of PPARA protein] inhibits the reaction [Dietary Fats results in increased abundance of Fatty Acids, Nonesterified] (PMID 19403437)
- [pirinixic acid binds to and results in increased activity of PPARA protein] inhibits the reaction [Dietary Fats results in increased abundance of Triglycerides] (PMID 19403437)
- Plant Extracts inhibits the reaction [[Dietary Fats co-treated with Streptozocin] results in decreased expression of PPARA mRNA] (PMID 29614383)
- Plant Extracts inhibits the reaction [[Dietary Fats co-treated with Streptozocin] results in decreased expression of PPARA protein] (PMID 29614383)
- Plant Extracts inhibits the reaction [Dietary Fats results in decreased expression of PPARA mRNA] (PMID 23365609)
- quercetin 3-O-glucuronide inhibits the reaction [Dietary Fats results in decreased expression of PPARA protein] (PMID 26190035)
- Resveratrol inhibits the reaction [[bisphenol A co-treated with Dietary Fats] results in decreased expression of PPARA mRNA] (PMID 31489946)
- [[Streptozocin co-treated with Carbamazepine] affects the susceptibility to Dietary Fats] which results in decreased expression of PPARA mRNA (PMID 35786680)
- [Streptozocin co-treated with Dietary Fats co-treated with Dietary Carbohydrates] results in increased expression of PPARA protein (PMID 18338635)
- Thioctic Acid inhibits the reaction [Dietary Fats results in decreased expression of PPARA mRNA] (PMID 22464149)
- 4-(3-(2-propyl-3-hydroxy-4-acetyl)phenoxy)propyloxyphenoxy acetic acid affects the reaction [Dietary Fats affects the expression of PPARD mRNA] (PMID 17418807)
- Berberine inhibits the reaction [[Streptozocin co-treated with Dietary Fats co-treated with Dietary Carbohydrates] results in increased expression of PPARD protein] (PMID 18338635)
- [Dietary Fats co-treated with Resveratrol] affects the expression of PPARD mRNA (PMID 26055348)
- Fenofibrate inhibits the reaction [[Streptozocin co-treated with Dietary Fats co-treated with Dietary Carbohydrates] results in increased expression of PPARD protein] (PMID 18338635)
- Resveratrol inhibits the reaction [Dietary Fats results in decreased expression of PPARD protein] (PMID 26055348)
- [Streptozocin co-treated with Dietary Fats co-treated with Dietary Carbohydrates] results in increased expression of PPARD protein (PMID 18338635)
- [[Air Pollutants results in increased abundance of Ozone] which co-treated with Dietary Fats] results in increased expression of PPARG mRNA (PMID 36412511)
- allyl isothiocyanate inhibits the reaction [Dietary Fats results in decreased expression of PPARG protein] (PMID 30927557)
- allyl isothiocyanate inhibits the reaction [[Streptozocin co-treated with Dietary Fats] results in decreased expression of PPARG protein] (PMID 30927557)
- Berberine inhibits the reaction [[Streptozocin co-treated with Dietary Fats co-treated with Dietary Carbohydrates] results in decreased expression of PPARG protein] (PMID 18338635)
- Capsaicin inhibits the reaction [Dietary Fats results in decreased expression of PPARG mRNA] (PMID 20359164)
- Carnitine inhibits the reaction [[Dietary Fats co-treated with Fructose] results in decreased expression of PPARG protein] (PMID 30256492)
- Catechin inhibits the reaction [Dietary Fats results in increased expression of PPARG mRNA] (PMID 23365609)
- Celecoxib inhibits the reaction [Dietary Fats results in decreased expression of PPARG mRNA] (PMID 19247274)
- chebulagic acid inhibits the reaction [[Streptozocin co-treated with Dietary Fats] results in decreased expression of PPARG protein] (PMID 34470562)
- [Cholecalciferol co-treated with Dietary Fats co-treated with Particulate Matter] results in increased expression of PPARG mRNA (PMID 36603807)
- [Dietary Fats co-treated with bisphenol A] results in increased expression of PPARG mRNA (PMID 25112833)
- [Dietary Fats co-treated with diethyl phthalate co-treated with Diethylhexyl Phthalate co-treated with Dibutyl Phthalate co-treated with diisononyl phthalate co-treated with diisobutyl phthalate co-treated with butylbenzyl phthalate] results in decreased expression of PPARG mRNA (PMID 30599393)
- [Dietary Fats co-treated with Fructose] results in decreased expression of PPARG protein (PMID 30256492)
- [Dietary Fats co-treated with Quercetin] affects the expression of PPARG mRNA (PMID 20580672)
- Dietary Fats inhibits the reaction [Diethylhexyl Phthalate results in increased expression of PPARG mRNA] (PMID 31262386)
- [Diethylhexyl Phthalate co-treated with Dietary Fats] results in increased expression of PPARG protein (PMID 31262386)
- [Diethylnitrosamine co-treated with Dietary Fats] results in increased expression of PPARG mRNA (PMID 30298849)
- Fatty Acids, Omega-3 inhibits the reaction [[Dietary Fats co-treated with Fructose] results in decreased expression of PPARG protein] (PMID 30256492)
- Ficusin inhibits the reaction [[Streptozocin co-treated with Dietary Fats] results in decreased expression of PPARG mRNA] (PMID 27350165)
- [Folic Acid co-treated with Vitamin B 12] inhibits the reaction [Dietary Fats results in decreased expression of PPARG mRNA] (PMID 23935743)
- Folic Acid inhibits the reaction [Dietary Fats results in decreased expression of PPARG mRNA] (PMID 23935743)
- Genistein inhibits the reaction [Dietary Fats results in increased expression of PPARG mRNA] (PMID 27171397)
- Genistein inhibits the reaction [Dietary Fats results in increased expression of PPARG protein] (PMID 27171397)
- Metformin inhibits the reaction [[Dietary Fats co-treated with Fructose] results in decreased expression of PPARG protein] (PMID 30256492)
- nimesulide inhibits the reaction [Dietary Fats results in decreased expression of PPARG mRNA] (PMID 19247274)
- nuciferine inhibits the reaction [Dietary Fats results in increased expression of PPARG mRNA] (PMID 33262480)
- [Pioglitazone binds to and results in increased activity of PPARG protein] promotes the reaction [Dietary Fats results in increased abundance of Diglycerides] (PMID 19403437)
- [Pioglitazone binds to and results in increased activity of PPARG protein] promotes the reaction [Dietary Fats results in increased abundance of Phospholipids] (PMID 19403437)
- [Pioglitazone binds to and results in increased activity of PPARG protein] promotes the reaction [Dietary Fats results in increased abundance of Triglycerides] (PMID 19403437)
- Pioglitazone inhibits the reaction [[Streptozocin co-treated with Dietary Fats] results in decreased expression of PPARG mRNA] (PMID 27350165)
- Plant Extracts inhibits the reaction [Dietary Fats results in increased expression of PPARG mRNA] (PMID 23365609)
- polyphyllin I inhibits the reaction [Dietary Fats results in increased expression of PPARG mRNA] (PMID 36120828)
- polyphyllin I inhibits the reaction [Dietary Fats results in increased expression of PPARG protein] (PMID 36120828)
- Rosiglitazone inhibits the reaction [[Streptozocin co-treated with Dietary Fats co-treated with Dietary Carbohydrates] results in decreased expression of PPARG protein] (PMID 18338635)
- [Streptozocin co-treated with Dietary Fats co-treated with Dietary Carbohydrates] results in decreased expression of PPARG protein (PMID 18338635)
- [Streptozocin co-treated with Dietary Fats] results in decreased expression of PPARG mRNA (PMID 27350165)
- [Streptozocin co-treated with Dietary Fats] results in decreased expression of PPARG protein (PMID 30927557, 34470562)
- [Thioctic Acid co-treated with Dietary Fats] results in increased expression of PPARG mRNA (PMID 22464149)
- Vitamin B 12 inhibits the reaction [Dietary Fats results in decreased expression of PPARG mRNA] (PMID 23935743)
- [Atorvastatin co-treated with dapagliflozin] inhibits the reaction [[Fructose co-treated with Dietary Fats] results in decreased expression of PPARGC1A protein] (PMID 32259528)
- Atorvastatin inhibits the reaction [Dietary Fats results in decreased expression of PPARGC1A protein] (PMID 39577827)
- Capsaicin promotes the reaction [Dietary Fats results in increased expression of PPARGC1A mRNA] (PMID 20359164)
- dapagliflozin inhibits the reaction [[Fructose co-treated with Dietary Fats] results in decreased expression of PPARGC1A protein] (PMID 32259528)
- [Dietary Fats co-treated with Dietary Sucrose] results in decreased expression of PPARGC1A mRNA (PMID 20673376)
- Dietary Fats promotes the reaction [acadesine results in increased expression of PPARGC1A mRNA] (PMID 22496244)
- [Dietary Sucrose co-treated with Dietary Fats co-treated with apple polyphenol extract] results in increased expression of PPARGC1A mRNA (PMID 23529981)
- [Dietary Sucrose co-treated with Dietary Fats co-treated with apple polyphenol extract] results in increased methylation of PPARGC1A promoter (PMID 23529981)
- [Diethylhexyl Phthalate co-treated with Dietary Fats] results in increased expression of PPARGC1A mRNA (PMID 33166671)
- epigallocatechin gallate analog inhibits the reaction [Dietary Fats results in decreased expression of PPARGC1A protein] (PMID 39577827)
- [Fructose co-treated with Dietary Fats] results in decreased expression of PPARGC1A protein (PMID 32259528)
- oligochitosan analog inhibits the reaction [Dietary Fats results in decreased expression of PPARGC1A protein] (PMID 39577827)
- Plant Extracts inhibits the reaction [[Dietary Fats co-treated with Dietary Sucrose] results in decreased expression of PPARGC1A mRNA] (PMID 20673376)
- Polyphenols inhibits the reaction [[Dietary Fats co-treated with Dietary Sucrose] results in decreased expression of PPARGC1A mRNA] (PMID 20673376)
- Resveratrol inhibits the reaction [Dietary Fats results in decreased expression of PPARGC1A mRNA] (PMID 21632075, 25228148)
- Thioctic Acid inhibits the reaction [Dietary Fats results in decreased expression of PPARGC1A mRNA] (PMID 22464149)
- Thioctic Acid inhibits the reaction [Dietary Fats results in decreased expression of PPARGC1B mRNA] (PMID 22464149)
- [Streptozocin co-treated with Dietary Fats] results in increased phosphorylation of PPP1R12A protein (PMID 20665664)
- Dietary Fats inhibits the reaction [Chlorpyrifos results in increased secretion of PPY protein] (PMID 31400786)
- Capsaicin inhibits the reaction [Dietary Fats results in increased expression of PRDX1 protein] (PMID 20359164)
- 1,3,7,9-tetramethyluric acid inhibits the reaction [[Dietary Fats co-treated with Ethanol co-treated with Carbon Tetrachloride] results in decreased phosphorylation of PRKAA1 protein] (PMID 35872049)
- [[Air Pollutants results in increased abundance of Ozone] which co-treated with Dietary Fats] results in decreased expression of PRKAA1 mRNA (PMID 36412511)
- [Dietary Fats co-treated with Ethanol co-treated with Carbon Tetrachloride] results in decreased phosphorylation of PRKAA1 protein (PMID 35872049)
- 1,3,7,9-tetramethyluric acid inhibits the reaction [[Dietary Fats co-treated with Ethanol co-treated with Carbon Tetrachloride] results in decreased phosphorylation of PRKAA2 protein] (PMID 35872049)
- Biological Products inhibits the reaction [[Dietary Fats co-treated with Sucrose] results in decreased expression of PRKAA2 mRNA] (PMID 31175915)
- [Dietary Fats co-treated with Ethanol co-treated with Carbon Tetrachloride] results in decreased phosphorylation of PRKAA2 protein (PMID 35872049)
- [Dietary Fats co-treated with Sucrose] results in decreased expression of PRKAA2 mRNA (PMID 31175915)
- Rosiglitazone inhibits the reaction [Dietary Fats results in decreased expression of PRKAA2 mRNA] (PMID 21034554)
- [Atorvastatin co-treated with dapagliflozin] inhibits the reaction [[Fructose co-treated with Dietary Fats] results in increased expression of and results in increased phosphorylation of PRKCA protein] (PMID 32259528)
- [Fructose co-treated with Dietary Fats] results in increased expression of and results in increased phosphorylation of PRKCA protein (PMID 32259528)
- [Streptozocin co-treated with Dietary Fats] results in increased expression of PRKCE mRNA (PMID 20665664)
- [Streptozocin co-treated with Dietary Fats] results in increased expression of PRKCE protein (PMID 20665664)
- [Atorvastatin co-treated with dapagliflozin] inhibits the reaction [[Fructose co-treated with Dietary Fats] results in decreased expression of PRKCZ protein] (PMID 32259528)
- dapagliflozin inhibits the reaction [[Fructose co-treated with Dietary Fats] results in decreased expression of PRKCZ protein] (PMID 32259528)
- [Fructose co-treated with Dietary Fats] results in decreased expression of PRKCZ protein (PMID 32259528)
- [Dietary Fats co-treated with Cholesterol, Dietary co-treated with cyanoginosin LR] results in increased expression of PROM1 mRNA (PMID 34740672)
- Dietary Fats promotes the reaction [Diazinon results in increased expression of PTEN mRNA] (PMID 30359674)
- [1,2-Dimethylhydrazine co-treated with Dietary Fats] results in increased expression of PTGS2 protein (PMID 22750881)
- bisacurone inhibits the reaction [[Dietary Sugars co-treated with Dietary Fats co-treated with Streptozocin] results in increased expression of PTGS2 mRNA] (PMID 36510688)
- Celecoxib inhibits the reaction [Dietary Fats results in increased expression of PTGS2] (PMID 20039930)
- Celecoxib inhibits the reaction [Dietary Fats results in increased expression of PTGS2 mRNA] (PMID 19247274)
- [dapagliflozin co-treated with Atorvastatin] inhibits the reaction [[Dietary Fats co-treated with Fructose] results in increased expression of PTGS2 protein] (PMID 34939712)
- [Dietary Fats co-treated with Fructose] results in increased expression of PTGS2 protein (PMID 34939712)
- Dietary Fats promotes the reaction [Sevoflurane results in increased expression of PTGS2 protein] (PMID 35174938)
- [Dietary Sucrose co-treated with Dietary Fats] results in increased expression of PTGS2 protein (PMID 30629985)
- [Dietary Sugars co-treated with Dietary Fats co-treated with Streptozocin] results in increased expression of PTGS2 mRNA (PMID 36510688)
- Glyburide inhibits the reaction [[Dietary Sugars co-treated with Dietary Fats co-treated with Streptozocin] results in increased expression of PTGS2 mRNA] (PMID 36510688)
- Metformin inhibits the reaction [Dietary Fats results in increased expression of PTGS2 protein] (PMID 27551045)
- nimesulide inhibits the reaction [Dietary Fats results in increased expression of PTGS2] (PMID 20039930)
- nimesulide inhibits the reaction [Dietary Fats results in increased expression of PTGS2 mRNA] (PMID 19247274)
- [Dietary Fats co-treated with Cholesterol, Dietary co-treated with cyanoginosin LR] results in increased expression of PTK7 mRNA (PMID 34740672)
- [Streptozocin co-treated with Dietary Fats] results in decreased expression of PTPRD mRNA (PMID 20665664)
- [Streptozocin co-treated with Dietary Fats] results in decreased expression of PTPRM mRNA (PMID 20665664)
- [Streptozocin co-treated with Dietary Fats] results in decreased expression of PTPRT mRNA (PMID 20665664)
- Dietary Fats promotes the reaction [sodium arsenite results in increased expression of PYCARD protein] (PMID 38042275)
- Dietary Fats inhibits the reaction [Chlorpyrifos results in increased secretion of PYY protein] (PMID 31400786)
- [Ethanol co-treated with Dietary Fats] results in increased expression of RAB3D mRNA (PMID 21051528)
- [Dietary Fats co-treated with Dietary Sucrose] results in decreased expression of RAF1 mRNA (PMID 29056104)
- [Dietary Fats co-treated with Dietary Sucrose] results in decreased phosphorylation of RAF1 protein (PMID 29056104)
- Berberine inhibits the reaction [[Dietary Fats co-treated with Streptozocin] results in increased secretion of RBP4 protein] (PMID 19080170)
- cinnamaldehyde inhibits the reaction [[Dietary Fats co-treated with Streptozocin] results in increased secretion of RBP4 protein] (PMID 19080170)
- [Dietary Fats co-treated with Streptozocin] results in increased secretion of RBP4 protein (PMID 19080170)
- Metformin inhibits the reaction [[Dietary Fats co-treated with Streptozocin] results in increased secretion of RBP4 protein] (PMID 19080170)
- 7,3'-dihydroxy-4'-methoxyisoflavone inhibits the reaction [[Dietary Fats co-treated with Streptozocin] results in increased expression of RELA protein] (PMID 31726037)
- Atorvastatin inhibits the reaction [[Dietary Fats co-treated with Ergocalciferols] results in increased expression of RELA mRNA] (PMID 38213245)
- Atorvastatin inhibits the reaction [[Dietary Fats co-treated with Ergocalciferols] results in increased expression of RELA protein] (PMID 38213245)
- bisacurone inhibits the reaction [[Dietary Sugars co-treated with Dietary Fats co-treated with Streptozocin] results in increased expression of RELA protein] (PMID 36510688)
- chromium histidinate inhibits the reaction [Dietary Fats results in increased expression of RELA protein] (PMID 21539728)
- [dapagliflozin co-treated with Atorvastatin] inhibits the reaction [[Dietary Fats co-treated with Fructose] results in increased expression of RELA protein] (PMID 34939712)
- [dapagliflozin co-treated with Vildagliptin] inhibits the reaction [Dietary Fats results in increased phosphorylation of RELA protein] (PMID 28807765)
- dapagliflozin inhibits the reaction [Dietary Fats results in increased phosphorylation of RELA protein] (PMID 28807765)
- [Dietary Fats co-treated with Diethylnitrosamine] results in increased expression of RELA protein (PMID 19004024)
- [Dietary Fats co-treated with Ergocalciferols] results in increased expression of RELA mRNA (PMID 38213245)
- [Dietary Fats co-treated with Ergocalciferols] results in increased expression of RELA protein (PMID 38213245)
- [Dietary Fats co-treated with Fructose] results in increased expression of RELA protein (PMID 34939712)
- [Dietary Fats co-treated with Streptozocin] results in increased expression of RELA protein (PMID 31726037)
- Dietary Fats results in increased phosphorylation of and affects the localization of RELA protein (PMID 35603999)
- [Dietary Sugars co-treated with Dietary Fats co-treated with Streptozocin] results in increased expression of RELA protein (PMID 36510688)
- Diosgenin inhibits the reaction [Dietary Fats results in increased expression of RELA mRNA] (PMID 39536891)
- Diosgenin inhibits the reaction [Dietary Fats results in increased expression of RELA protein] (PMID 39536891)
- Ellagic Acid inhibits the reaction [[Streptozocin co-treated with Dietary Fats] results in increased expression of RELA protein] (PMID 24877639)
- Fenofibrate inhibits the reaction [Dietary Fats results in increased expression of RELA protein] (PMID 38216941)
- [Fish Oils co-treated with Resveratrol] inhibits the reaction [Dietary Fats results in increased expression of RELA protein] (PMID 23551926)
- Fish Oils inhibits the reaction [Dietary Fats results in increased expression of RELA protein] (PMID 23551926)
- Gallic Acid inhibits the reaction [[Streptozocin co-treated with Dietary Fats] results in increased expression of RELA protein] (PMID 26341651)
- Glyburide inhibits the reaction [[Dietary Sugars co-treated with Dietary Fats co-treated with Streptozocin] results in increased expression of RELA protein] (PMID 36510688)
- hugan qingzhi inhibits the reaction [Dietary Fats results in increased expression of RELA protein] (PMID 38216941)
- icariin inhibits the reaction [Dietary Fats results in increased phosphorylation of RELA protein] (PMID 37888945)
- Orlistat inhibits the reaction [Dietary Fats results in increased expression of RELA mRNA] (PMID 32450208)
- Resveratrol inhibits the reaction [Dietary Fats results in increased activity of RELA protein] (PMID 25025298)
- Resveratrol inhibits the reaction [Dietary Fats results in increased expression of RELA protein] (PMID 23551926)
- Simvastatin inhibits the reaction [Dietary Fats results in increased expression of RELA mRNA] (PMID 39536891)
- Simvastatin inhibits the reaction [Dietary Fats results in increased expression of RELA protein] (PMID 39536891)
- [Streptozocin co-treated with Dietary Fats] results in increased expression of RELA protein (PMID 24877639, 26341651)
- Taohong Siwu decoction II inhibits the reaction [[Dietary Fats co-treated with Ergocalciferols] results in increased expression of RELA mRNA] (PMID 38213245)
- Taohong Siwu decoction II inhibits the reaction [[Dietary Fats co-treated with Ergocalciferols] results in increased expression of RELA protein] (PMID 38213245)
- Vildagliptin inhibits the reaction [Dietary Fats results in increased phosphorylation of RELA protein] (PMID 28807765)
- 4-(3-(2-propyl-3-hydroxy-4-acetyl)phenoxy)propyloxyphenoxy acetic acid affects the reaction [Dietary Fats affects the expression of RETN mRNA] (PMID 17418807)
- [Dietary Fats co-treated with Dietary Sucrose] results in decreased expression of RETN mRNA (PMID 29056104)
- [Streptozocin co-treated with Dietary Fats] results in increased expression of RNF2 mRNA (PMID 28946194)
- [2-amino-1-methyl-6-phenylimidazo(4,5-b)pyridine co-treated with Dietary Fats] results in decreased expression of RPS6 mRNA (PMID 12097258)
- [2-amino-1-methyl-6-phenylimidazo(4,5-b)pyridine co-treated with Dietary Fats] results in increased expression of RPS6 mRNA (PMID 12097258)
- [Chlorpyrifos co-treated with Dietary Fats] results in increased expression of RYR1 mRNA (PMID 32289335)
- Acetylcysteine inhibits the reaction [Dietary Fats results in increased expression of S100A4 mRNA] (PMID 21051528)
- Caffeine inhibits the reaction [Dietary Fats results in increased expression of SCARB1 mRNA] (PMID 29800656)
- Diosgenin inhibits the reaction [Dietary Fats results in decreased expression of SCARB1 mRNA] (PMID 33383043)
- Diosgenin inhibits the reaction [Dietary Fats results in decreased expression of SCARB1 protein] (PMID 33383043)
- Resveratrol inhibits the reaction [[Sucrose co-treated with Dietary Fats] results in decreased expression of SCARB1 mRNA] (PMID 23127599)
- Resveratrol inhibits the reaction [[Sucrose co-treated with Dietary Fats] results in decreased expression of SCARB1 protein] (PMID 23127599)
- Simvastatin inhibits the reaction [Dietary Fats results in decreased expression of SCARB1 mRNA] (PMID 33383043)
- Simvastatin inhibits the reaction [Dietary Fats results in decreased expression of SCARB1 protein] (PMID 33383043)
- [Sucrose co-treated with Dietary Fats] results in decreased expression of SCARB1 mRNA (PMID 23127599)
- [Sucrose co-treated with Dietary Fats] results in decreased expression of SCARB1 protein (PMID 23127599)
- 1,3,7,9-tetramethyluric acid inhibits the reaction [[Dietary Fats co-treated with Ethanol co-treated with Carbon Tetrachloride] results in increased expression of SCD mRNA] (PMID 35872049)
- [2-amino-1-methyl-6-phenylimidazo(4,5-b)pyridine co-treated with Dietary Fats] results in increased expression of SCD mRNA (PMID 12097258)
- [Dietary Fats co-treated with Ethanol co-treated with Carbon Tetrachloride] results in increased expression of SCD mRNA (PMID 35872049)
- [Dietary Fats co-treated with Sucrose] results in increased expression of SCD protein (PMID 39746502)
- Metformin inhibits the reaction [[Dietary Fats co-treated with Sucrose] results in increased expression of SCD protein] (PMID 39746502)
- oxymatrine inhibits the reaction [[Dietary Fats co-treated with Sucrose] results in increased expression of SCD protein] (PMID 39746502)
- Plant Extracts inhibits the reaction [Dietary Fats results in increased expression of SCD mRNA] (PMID 30643537)
- Butter inhibits the reaction [Dietary Fats results in decreased expression of SCD1 mRNA] (PMID 24450870)
- Catechin inhibits the reaction [Dietary Fats results in increased expression of SCD1 mRNA] (PMID 23365609)
- [Dietary Fats affects the susceptibility to Streptozocin] which results in decreased expression of SCD1 mRNA (PMID 35786680)
- [[Dietary Fats co-treated with Carbamazepine] affects the susceptibility to Streptozocin] which results in decreased expression of SCD1 mRNA (PMID 35786680)
- [Dietary Fats co-treated with Streptozocin co-treated with Carbamazepine] results in decreased expression of SCD1 mRNA (PMID 35786680)
- [Dietary Fats co-treated with Streptozocin] results in decreased expression of SCD1 mRNA (PMID 35786680)
- [Dietary Sucrose co-treated with Dietary Fats] results in decreased expression of SCD1 mRNA (PMID 23529981)
- Phenobarbital promotes the reaction [Dietary Fats results in decreased expression of SCD1 mRNA] (PMID 36657701)
- Plant Extracts inhibits the reaction [Dietary Fats results in increased expression of SCD1 mRNA] (PMID 23365609)
- [[Streptozocin co-treated with Carbamazepine] affects the susceptibility to Dietary Fats] which results in decreased expression of SCD1 mRNA (PMID 35786680)
- Dichlorodiphenyl Dichloroethylene inhibits the reaction [Dietary Fats results in increased expression of SCG2 mRNA] (PMID 28572628)
- [Dietary Fats co-treated with Streptozocin] inhibits the reaction [Ovalbumin results in increased expression of SELP protein] (PMID 36547818)
- Metformin promotes the reaction [[Dietary Fats co-treated with Streptozocin] inhibits the reaction [Ovalbumin results in increased expression of SELP protein]] (PMID 36547818)
- [Dietary Fats co-treated with Cholesterol, Dietary co-treated with cyanoginosin LR] results in increased expression of SEMA3A mRNA (PMID 34740672)
- Diazinon inhibits the reaction [Dietary Fats results in increased expression of SERPINA12 protein] (PMID 30359674)
- [Dietary Fats co-treated with Sucrose] results in increased expression of SERPINE1 mRNA (PMID 39986364)
- gamma-sitosterol inhibits the reaction [[Dietary Fats co-treated with Sucrose] results in increased expression of SERPINE1 mRNA] (PMID 39986364)
- Metformin inhibits the reaction [[Dietary Fats co-treated with Sucrose] results in increased expression of SERPINE1 mRNA] (PMID 39986364)
- 6-chloro-2,3,4,9-tetrahydro-1H-carbazole-1-carboxamide promotes the reaction [Dietary Fats results in decreased expression of SIRT1 protein] (PMID 31981641)
- [dapagliflozin co-treated with Atorvastatin] inhibits the reaction [[Dietary Fats co-treated with Fructose] results in decreased expression of SIRT1 protein] (PMID 34939712)
- [Dietary Fats co-treated with Dietary Sucrose] results in decreased expression of SIRT1 mRNA (PMID 22284404)
- [Dietary Fats co-treated with Dietary Sucrose] results in decreased expression of SIRT1 protein (PMID 22284404)
- [Dietary Fats co-treated with Fructose] results in decreased expression of SIRT1 protein (PMID 34939712)
- [Dietary Fats co-treated with Lead] results in decreased expression of SIRT1 protein (PMID 37244597)
- [Dietary Fats co-treated with Sucrose] results in decreased expression of and results in decreased activity of SIRT1 protein (PMID 39746502)
- [Dietary Fats co-treated with Sucrose] results in decreased expression of SIRT1 mRNA (PMID 39986364)
- [Dietary Fats co-treated with Sucrose] results in decreased expression of SIRT1 protein (PMID 39986364)
- Dietary Fats promotes the reaction [Lead results in decreased expression of SIRT1 protein] (PMID 37244597)
- epigallocatechin gallate analog inhibits the reaction [Dietary Fats results in decreased expression of SIRT1 protein] (PMID 39577827)
- [gamma-sitosterol co-treated with Dietary Fats co-treated with Sucrose] results in decreased expression of SIRT1 protein (PMID 39986364)
- gamma-sitosterol inhibits the reaction [[Dietary Fats co-treated with Sucrose] results in decreased expression of SIRT1 mRNA] (PMID 39986364)
